CFAP418 (Homo sapiens): relations recorded in Comparative Toxicogenomics Database

CFAP418 is affected by aflatoxin B1 [PMID 27153756]; aflatoxin M1 [PMID 30928695]; butanal [PMID 26079696]; crocidolite asbestos [PMID 29523930]; folic acid [PMID 21867686]; pentanal [PMID 26079696]; sunitinib [PMID 31533062]; valproic acid [PMID 29154799].